MIBiG BGC0000195: alnumycin A, alnumycin B, alnumycin C, alnumycin P and 5 more

Organism: Streptomyces sp. CM020 (NCBI taxon 569580)
Biosynthetic class: PKS, Type II
Locus: EU852062.1. Evidence linking the locus to the compound: Knock-out studies; Enzymatic assays; Heterologous expression
Annotation: completeness complete, quality questionable.

Compounds
- alnumycin A: C22H24O8, 416.1471 Da; SMILES OC1=C2C(C=C(C)O[C@@H]2CCC)=CC3=C1C(C([C@]4([H])O[C@@H](CO)[C@H](O)CO4)=CC3=O)=O; bioactivity: antibacterial, cytotoxic
- alnumycin B: C22H22O8, 414.1315 Da; SMILES CC(O[C@@H]1CCC)=CC(C1=C2O)=CC3=C2C(C([C@@]4([H])O[C@@](CO[C@H]5O)([H])[C@@]5([H])O4)=CC3=O)=O; bioactivity: antibacterial, cytotoxic
- alnumycin C: C22H24O8, 416.1471 Da; SMILES CC(O[C@@H]1CCC)=CC(C1=C2O)=CC3=C2C(C([C@]4([H])O[C@H](CO)[C@@H](O)[C@H]4O)=CC3=O)=O; bioactivity: antibacterial, cytotoxic
- alnumycin P: C22H23O11P-2, 494.0989 Da; SMILES CC(O[C@@H]1CCC)=CC(C1=C2O)=CC3=C2C(C([C@]4([H])O[C@H](COP([O-])([O-])=O)[C@@H](O)[C@H]4O)=CC3=O)=O; bioactivity: antibacterial, cytotoxic
- prealnumycin: C17H16O4, 284.1049 Da; SMILES CC(O[C@@H]1CCC)=CC(C1=C2O)=CC3=C2C(C=CC3=O)=O; bioactivity: antibacterial, cytotoxic
- thalnumycin A: C17H18O4, 286.1205 Da; SMILES OC1=C(C(C2CC)=O)C(CC2(O)C)=CC3=CC=CC(O)=C31; bioactivity: antibacterial, cytotoxic
- thalnumycin B: C17H18O5, 302.1154 Da; SMILES OC1=C(C(C2CC)=O)C(CC2(O)C)=CC3=C(O)C=CC(O)=C31; bioactivity: antibacterial, cytotoxic
- K1115A: C18H14O6, 326.0790 Da; SMILES O=C1C2=C(C=C(O)C(C(O)=O)=C2CCC)C(C3=CC=CC(O)=C31)=O; bioactivity: antibacterial, cytotoxic
- 1,6-dihydro-8-propylanthraquinone: C17H14O4, 282.0892 Da; SMILES O=C1C2=C(C=C(O)C=C2CCC)C(C3=CC=CC(O)=C31)=O; bioactivity: antibacterial, cytotoxic

Genes, in cluster order
- alnR1 (ACI88856.1): AlnR1. predicted role: regulatory
- aln1 (ACI88857.1): Aln1. predicted role: biosynthetic, additional; domains NTP_transf_3
- aln2 (ACI88858.1): Aln2
- alnJ (ACI88859.1): AlnJ starter unit acyl carrier protein. predicted role: biosynthetic, additional; domain order PP-binding
- alnK (ACI88860.1): AlnK starter unit acyl transferase. predicted role: biosynthetic, additional; domain order PKS_AT
- alnL (ACI88861.1): AlnL ketoacyl synthase alpha. predicted role: biosynthetic; domain order PKS_KS(Iterative-KS)
- alnM (ACI88862.1): AlnM ketoacyl synthase beta. predicted role: biosynthetic; domain order PKS_KS(Iterative-KS)
- alnN (ACI88863.1): AlnN acyl carrier protein. predicted role: biosynthetic, additional; domain order PP-binding
- alnP (ACI88864.1): AlnP ketoreductase. predicted role: biosynthetic, additional; domain order PKS_KR
- alnQ (ACI88865.1): AlnQ aromatase. predicted role: biosynthetic, additional; domain order Polyketide_cyc - Polyketide_cyc2
- alnR (ACI88866.1): AlnR cyclase. predicted role: resistance
- alnT (ACI88867.1): quinone forming FMN-dependent mono-oxygenase. role: tailoring (shown by knock-out; activity assay)
- alnR2 (ACI88868.1): AlnR2 TetR family regulator. predicted role: regulatory
- aln3 (ACI88869.1): Aln3
- aln4 (ACI88870.1): alnumycin B aldoreductase. role: tailoring (shown by knock-out; activity assay)
- alnO (ACI88871.1): AlnO
- aln5 (ACI88872.1): Aln5
- aln6 (ACI88873.1): alnumycin C oxidase. role: tailoring (shown by knock-out; activity assay)
- alnB (ACI88874.1): alnumycin P phosphatase. role: tailoring (shown by knock-out; activity assay)
- alnA (ACI88875.1): prealnumycin C-ribosylase. role: tailoring (shown by knock-out; activity assay)
- aln7 (ACI88876.1): Aln7
- alnR3 (ACI88877.1): AlnR3 SARP family regulator. predicted role: regulatory
- aln8 (ACI88878.1): Aln8
- alnT1 (ACI88879.1): AlnT1 transporter. predicted role: transport
- alnR8 (ACI88880.1): AlnR8 MarR family regulator. predicted role: regulatory
- alnR4 (ACI88881.1): AlnR4 two component sensory kinase. predicted role: regulatory
- alnR5 (ACI88882.1): AlnR5 two component response regulator. predicted role: regulatory
- alnI (ACI88883.1): AlnI starter unit ketoacyl synthase. predicted role: biosynthetic, additional; domains fabH
- alnH (ACI88884.1): flacin reductase. role: activation / processing (shown by knock-out)
- alnR6 (ACI88885.1): AlnR6 two component response regulator. predicted role: regulatory
- alnR7 (ACI88886.1): AlnR7 two component sensory kinase. predicted role: regulatory
- alnT2 (ACI88887.1): AlnT2 transporter. predicted role: biosynthetic, additional

References: PMID 18940666, PMID 22467789, PMID 22474343, PMID 23297194